Pathway figure: Transmethylation cycle, methyltransferases, points of inhibition by chemical inhibitors, relationship to selenoprotein P, and gluconeogenic enzyme expression as well as downstream physiological effects
Paper: S-Adenosylmethionine-dependent Protein Methylation Is Required for Expression of Selenoprotein P and Gluconeogenic Enzymes in HepG2 Human Hepatocytes. Matthew I. Jackson, et al. J Biol Chem. 2012 Oct 19;287(43):36455-36464. PMC3476311, F1

Caption: Transmethylation cycle, methyltransferases, points of inhibition by chemical inhibitors, relationship to selenoprotein P, and gluconeogenic enzyme expression as well as downstream physiological effects. HCY is methylated to methionine (MET), which is subsequently adenylated to SAM. SAM serves as a universal methyl donor to multiple methyltransferases, e.g. PRMT. After loss of a methyl group, SAM is hydrolyzed to SAH by the action of AHCY. POA and ARS are direct inhibitors of AHCY, whereas MTA is an indirect inhibitor of methyltransferases via the polyamine pathway. SAH is a feedback inhibitor of SAM-dependent methyltransferases, such that inhibiting AHCY produces a rise in levels of SAH and inhibits, for example, PRMTs. PRMTs, including CARM1, methylate transcription factors (FOXO1A, HNF4α, and PPARGC1α) known to facilitate transcription of SEPP1, G6PC, and PCK1. These proteins have been implicated in insulin resistance and increased hepatic glucose output in type II diabetes.
